Selected essential fatty acids molecular mechanisms
Molecular Targets of Omega 3 and Conjugated Linoleic Fatty Acids – “Micromanaging” Cellular Response. Francesco Visioli, et al. Front Physiol. 2012;3:42. PMC3289952, F1

Selected essential fatty acids molecular mechanisms. In the liver, apolipoprotein B100 (ApoB 100) is synthesized and translocated into the endoplasmic reticulum (ER) for appropriate folding and stabilization. After proper lipidation, primordial VLDL (pre-VLDL) particles are formed and transported to the Golgi for further maturation. VLDL are further lipidated and mature VLDL are secreted to the circulation as a triglyceride rich lipoprotein (mature VLDL). DHA produces a post-ER, pre-secretory proteolysis of apoB 100 which lowers VLDL secretion and reduce hypertriglyceridemia. DHA-induced lipid peroxides have been suggested to induce ApoB 100 aggregation and further degradation by autophagy. Superoxide radicals (SO) might be a major player in DHA-induced ApoB 100 degradation. In macrophages and fat cells, saturated fatty acids induce inflammation and insulin resistance. The G protein-coupled receptor 120 (GPR120) is the receptor through which DHA inhibits multiple inflammation cascades in macrophages and reverse insulin resistance. Long chain ω-3 fatty acids, including DHA, activate GPR120 which through the β-arrestin pathway finally inhibit the NFκB and JNK-induced pro-inflammatory cytokines secretion. The specific isomer trans-9, trans-11 of conjugated linoleic acid (t9, t11 CLA) is proposed to activate the nuclear receptor liver X receptor (LXR) and induce cellular cholesterol efflux by increasing the expression of the ATP-binding cassette transporters ABCA1 and ABCG1. Certain unsaturated fatty acids degrade ABCA1 protein through the phospholipase D2 and protein kinase C delta (PKCδ) pathway. The isomer cis-9, trans-11-CLA induce the scavenger receptor CD36 expression in macrophages and repress its expression in adipocytes. In adipocytes different CLA isomers have been proposed to induce the expression of the low density lipoprotein receptor (LDLR) or the glucose transporter type 4 (GLUT4) and repress the expression of CD36, cAMP responsive element binding protein 5 (CREB5) or ABCA9. CLA effects through the transcription factor peroxisome proliferator activated receptors (PPARs) which trigger multiple biochemical pathways have also been described.

Possible Homo sapiens genes, matched automatically to the figure's text: ABCA1, ABCA9, ABCG1
Possible Mus musculus genes, matched automatically to the figure's text: cla, Abca1, Abca9, Abcg1, Loricrin
